Participants:
- (2S)-2-isopropyl-3-oxosuccinate [(2S)-2-isopropyl-3-oxosuccinate(2−)]: CHEBI:17214; formula C7H8O5, charge -2; SMILES CC(C)[C@H](C(=O)[O-])C(=O)C(=O)[O-]
- H(+) [hydron]: CHEBI:15378; formula H, charge 1; SMILES [H+]
- 4-methyl-2-oxopentanoate: CHEBI:17865; formula C6H9O3, charge -1; SMILES CC(C)CC(=O)C(=O)[O-]
- CO2 [carbon dioxide]: CHEBI:16526; formula CO2, charge 0; SMILES O=C=O
Reaction SMILES (left to right): CC(C)[C@H](C(=O)[O-])C(=O)C(=O)[O-].[H+]>>CC(C)CC(=O)C(=O)[O-].O=C=O
Status: approved, chemically balanced.

Literature: PMID:14269331, PMID:4889950, PMID:10683439, PMID:14087358

These participants make up RHEA:25078: (2S)-2-isopropyl-3-oxosuccinate + H(+) = 4-methyl-2-oxopentanoate + CO2
Cross-references: EcoCyc RXN-7800; MetaCyc RXN-7800; KEGG R01652
Comment: Non-enzymatic reaction. RHEA:10892 part of RHEA:32271
